Calcineurin inhibitor induced nephrotoxicity leading to kidney failure
Adverse outcome pathway 622, AOP-Wiki. Short name: Calcineurin inhibitor induced nephrotoxicity

Abstract:
Tacrolimus (TAC) and cyclosporin A (CsA) are widely used calcineurin inhibitors (CNI) whose therapeutic efficacy (i.e. immunosuppression) is limited by nephrotoxicity, particularly in kidney transplant recipients. This adverse outcome pathway (AOP) outlines the mechanistic sequence of events leading from CsA or TAC exposure to chronic kidney injury. Despite the molecular initiating event remains unknown, the first recorded key event is the activation of nuclear factor kappa B (NF-κB) and induction of NADPH oxidase 2 (NOX2). These upstream events promote increased production of reactive oxygen species (ROS), a well-established response observed in vitro and in vivo. Elevated ROS levels drive oxidative stress, characterized by depletion of antioxidant capacity and increased oxidative damage markers. Oxidative stress leads to mitochondrial dysfunction, including loss of membrane potential, impaired respiration, and reduced ATP production. These mitochondrial changes are accompanied by metabolic disturbances, such as alterations in TCA cycle intermediates, amino acid pathways, and fatty acid metabolism, described across cell-based systems and in vivo studies. Metabolic impairment and cellular stress are associated with increased TGF-β signalling, a central event consistently linked to CNI-induced tubular injury and fibrosis. Persistent activation of TGF-β pathways contributes to extracellular matrix deposition, tubular atrophy, and interstitial fibrosis. These tissue-level alterations ultimately culminate in decreased kidney function, reflected clinically by reduced GFR and progression toward chronic kidney disease. This AOP provides a structured framework to integrate mechanistic evidence, identify key data gaps, and support the development of new approach methodology-based approaches for assessing CNI nephrotoxicity.

Events in order:
1. Key event: Increased activation, Nuclear factor kappa B (NF-kB) [cellular level]
2. Key event: Activation, NADPH Oxidase [molecular level]
3. Key event: Increase, Reactive oxygen species [cellular level]
4. Key event: Increase, Oxidative Stress [molecular level]
5. Key event: Increase, Mitochondrial dysfunction [cellular level]
6. Key event: Metabolic impairment [cellular level]
7. Key event: Activation, TGF-beta pathway [cellular level]
8. Key event: Increase, kidney fibrosis [tissue level]
9. Key event: Increase, Apoptosis [cellular level]
10. Adverse outcome: Increased, Kidney Failure [population level]

Prototypical stressors: Cyclosporin; Tacrolimus (also FK506) (CAS 104987-11-3)

Taxa (evidence): human (high), mouse (high), rat (moderate)
Life stages: Not Otherwise Specified
Sex: Unspecific

Background:
This AOP describes the sequence of key events (KE’s) that link the usage of CNIs to nephrotoxicity and the adverse outcome kidney failure. CNIs are immunosuppressive drugs that inhibit calcineurin by binding to immunophilins, such as cyclophilin and FK-binding proteins (1). Calcinuerin is a crucial enzyme for activating T-cells. Blockage of the enzyme leads to reduction of interleukin-2 and T-cell proliferation. Currently, the two most commonly used systemic CNIs are TAC and CsA, typically administered orally. Indication for systemic CNI treatment is solid organ transplantation and are used to effectively manage several autoimmune disorders, including lupus nephritis, idiopathic inflammatory myositis and interstitial lung disease. CNIs are associated with both acute and chronic kidney damage due to its narrow therapeutic window (2, 3). Nephrotoxicity secondary to CNIs occurs in liver (52%), heart (20–75%) and kidney (76–94%) transplant recipients (4). Risk factors for CNI toxicity include volume depletion, diuretic use, older donor age, exposure to high CNI doses, concomitant use of nephrotoxic drugs (particularly NSAIDs), concomitant use of CYP3A4/5 or P-glycoprotein (ABCB1) inhibitors, and genetic polymorphisms affecting CYP3A4/5 and P-glycoprotein function. CNI are also available in a topical form, which is used for mild-to-moderate atopic dermatitis. However, because of the route of exposure, nephrotoxicity is not an issue for topical CNIs.
-
-
- Molecular Initiating Event: Unkown
As CNI-induced nephrotoxicity involves several mechanisms, a well-defined MIE cannot be found. CNI-induced nephrotoxicity can be a result of vasoconstriction of the afferent arteriole, leading to ischemia in the kidney (2). However, there is also a direct toxic effect, such as increased oxidative stress, of CNI’s on tubular epithelial cells, as has been shown in multiple studies (5-7). In tubular epithelial cells, the influx transporter, if existing, of CNI’s is unknown, and the only efflux transporter that has been identified to transport CNI’s is P-glycoprotein (ABCB1). Identifying the initial interaction of CNI with kidney cells, and consequently the MIE, remains challenging.
-
-
- Key Event 1: Activation of NF-kB and NOX2
NF-κB, a downstream target of CNI, is activated in tubular cells after treatment with TAC and CsA (8). The pathway of NF-κB activation is not exactly known, but it could be activated by angiotensin II (9), degradation of I-κBα (10) or upstream kinases: c-Jun N-terminal kinases (JNK) and Janus Kinase (JAK)(11). A transcriptomics analysis of mouse cortical proximal tubular cells treated with TAC and CsA showed significant activation of NF-κB and pro-inflammatory cytokines which are strongly associated with kidney disease, such as monocyte chemoattractant protein -1 (MCP-1) and Rantes (11). Inhibition of Nf-κB after CNI exposure in several in vivo studies have shown attenuation of nephropathy, indicating an important role of the factor in the development of CNI nephrotoxicity (12, 13). Additionaly, activation of NF-κB leads to upregulation of NADPH oxidases (NOX) in the tubule (14).
The primary function of NOX are generating reactive oxidative species (ROS) by transferring one electron to dioxygen leading to the product superoxide. Isoforms NOX1, NOX2 and NOX4 are expressed in the kidney and known sources of ROS production (15). NOX2 in particular is associated with CsA-induced kidney fibrosis and chronic nephrotoxicity (16, 17). Furthermore, NOX2 was significantly increased in the tubule and interstitial cells after immunohistochemical analyses of kidney biopsies from liver transplant recipients with CNI nephrotoxicity after exposure to TAC or CsA (16). Moreover, TAC increases ROS via NOX in the glomerulus, especially in endothelial glomerular cells (18).
-
-
- Key Event 2: ROS production
Mitochondria generate about 90% of cellular ROS, making them the primary source of ROS in renal proximal tubules (19). The kidney is highly metabolically active, abundant in mitochondira, and, therefore, particularly susceptible to ROS. When ROS production exceeds the cell’s antioxidant capacity, oxidative stress occurs, damaging cellular components and contributing to chronic kidney disease (CKD) progression (20).
In a proximal tubular cell line derived from a healthy human adult male kidney (human kidney-2 (HK-2) cells), TAC increased the intracellular ROS levels by 1.67 fold compared to the control group (21). Exposure to TAC (30 µM and 60 µM, for 24 h) in induced pluripotent stem cell (iPSC) derived kidney organoids significantly increased ROS levels detected by immunofluorescence staining with MitoSOX Red (22). Moreover, damaged mitochondria with spherical shapes and cristolysis were observed in the kidney organoids after TAC exposure, and quantification with Mitrotracker showed increased mitochondrial stress (22).
In addition to increasing ROS, CNI also disrupt antioxidant defense systems leading to imbalances in the redox environment, amongst which decreasing glutathione (23). Moreover, CsA exposure damages the inner and outer mitochondrial membrane, resulting in mitochondrial permeability transition pores. The exact mechanism has yet to be elucidated, but it has been suggested that oxidative stress may alter thiol groups of membrane proteins, leading to misfolding and clustering of these proteins and resulting in opening of membrane pores (23). Subsequently, apoptotic mediators, such as cytochrome c, are released into the cytosol. Moreover, increased ROS might lead to increased expression of dynamin related protein 1, a GTPase that regulates mitochondrial fission and decreased expression of mitofusin 2 and optic atrophy protein 1 (Opa1), both important proteins in the mitochondrial fusion process (24, 25). Consequently, increased fission and decreased fusion takes place in the mitochondria, dysregulating the apoptotic pathways (26, 27).
-
-
- Key Event 3: Oxidative stress
Oxidative stress, defined by an imbalance between pro-oxidant and antioxidant systems, is harmful to cellular health due to the excessive production of ROS and reactive nitrogen species (28). Evidence strongly indicates this to be a KE in TAC-induced nephrotoxicity (7, 29-31). A study in (porcine-derived) LLC-PK1 cells demonstrated an increase in hydrogen peroxide, a direct indicator of oxidative stress upon TAC treatment with increased expression of pro-oxidant enzymes and reduced activity of antioxidant pathways, resulting in cellular damage and apoptosis (7).
In vitro studies using kidney cell lines and kidney organoids offer deeper insights into the cellular and molecular mechanisms of TAC-induced oxidative stress. Kidney proximal tubular epithelial cells exposed to TAC exhibit upregulation of oxidative stress markers and mitochondrial dysfunction (32). These findings are supported by several other studies, which reported downregulation of antioxidants and upregulation of NOX2 after TAC in vitro and in vivo. Furthermore, treatment with coenzyme Q10 has been shown to alleviate TAC-induced kidney dysfunction by preventing ROS production and improving mitochondrial respiration in HK-2 cells (33).
In vivo studies in rodents further clarify the mechanisms by which TAC induces oxidative stress (34). Further, in an intracellular metabolomics analyses, mice treated with CNIs showed increased oxidative stress by either decreased glutathione or decreased glutathione peroxidase activity in the kidney cells (7). Rabbits exposed to TAC showed increased oxidative stress caused by impairments in antioxidant response (35). Additionally, the anti-oxidant cilastatin counteracted TAC-induced nephrotoxicity in rat proximal tubular cells, resulting in reduced oxidative DNA damage (33). Overall, the use of antioxidants and oxidative stress inhibitors has shown potential in mitigating the oxidative damage caused by TAC in vitro and in vivo, suggesting possible therapeutic strategies to counteract its nephrotoxic effects (36).
Human studies have also indicated that patients undergoing TAC therapy exhibit decreased antioxidant defenses (37, 38) including reduced glutathione levels. Additionally, increased levels of malondialdehyde, indicating a process called lipid peroxidation, as a result of oxidative stress have been found in patients. Collectively, these findings underscore oxidative stress as an early key event in TAC exposure, potentially initiating the cascade of events that eventually leads to kidney failure.
-
-
- Key Event 4: Mitochondrial dysfunction
The kidney, with its high energy demands for reabsorption processes across different nephron segments, relies heavily on mitochondria. Mitochondrial dysfunction is a significant factor, leading to impaired ATP production, increased ROS levels, metabolic deficiencies and damage that directly impact kidney function (39).
In vitro studies using HK-2 cells have shown that TAC exposure causes a loss of mitochondrial membrane potential. These effects were accompanied by decreased oxygen consumption rates and impaired ATP synthesis, further confirming mitochondrial dysfunction (33). Also kidney organoids treated with TAC exhibit significant mitochondrial damage, including loss of mitochondrial membrane potential, increased ROS production, and activation of autophagy as a cellular response to mitochondrial stress (40). Additionally, coenzyme Q10, a mitochondrial-targeted antioxidant, could partly mitigate the mitochondrial dysfunction and oxidative stress induced by TAC (41).
In vivo studies have shown that TAC administration in mice results in increased mitochondrial ROS production and decreased antioxidant defenses, exacerbating mitochondrial dysfunction and kidney injury (42). Electron microscopy of kidney tissues from TAC-treated mice revealed a reduction in both the number and volume of mitochondria, along with structural abnormalities (33), which was also demonstrated in rats, with the remaining mitochondria appearing fragmented (fission and fusion) (33). These findings suggest that TAC not only impairs mitochondrial function but also affects mitochondrial biogenesis and morphology.
Long-term exposure of human patients to TAC leads to progressive kidney failure, characterized by interstitial fibrosis, tubular atrophy, and inflammation (43), all of this potentially linked to mitochondrial damage. In agreement, ultrastructural analysis of kidney biopsies from patients treated with TAC revealed mitochondrial swelling, cristae disruption, and increased ROS production (44).
-
-
- Key Event 5: Metabolic impairment
Cell metabolism impairment is a critical event in the pathway of TAC-induced nephrotoxicity, encompassing various disruptions that contribute to kidney damage and dysfunction (42, 45). Within mitochondria, the TCA cycle, fueled by glycolysis-derived pyruvate, produces energy-rich nucleotides and accumulates coenzyme NADH+ in the presence of oxygen (46, 47). NADH is processed by the mitochondrial respiration chain complex (subunits I-IV), along with cytochrome C and coenzyme Q10, creating a gradient that converts ADP into ATP, which is then transported into the cytosol (48).
In vivo studies have provided additional insights into the mechanisms of TAC-induced nephrotoxicity. For instance, in a mouse model, TAC administration resulted in significant alterations in kidney metabolism, including changes in metabolites such as L-valine and D-glucose, indicative of disrupted mitochondrial function (42, 45). Treatment with non-toxic doses of TAC showed impairments in the TCA cycle, including increased folate metabolism, citric acid metabolism, and glutathione synthesis, indicating a metabolic switch as a reaction to oxidative stress (G) (42, 45). In proximal tubule cells, L-carnitines were the most differentially accumulated metabolites upon TAC exposure in. Other in vitro studies using kidney cell lines have also demonstrated the impact of TAC on cellular metabolism including mitochondrial function disruption leading to decreased ATP production and increased ROS production (49, 50). These metabolic changes induce cellular stress and apoptosis, contributing to tubular dysfunction and fibrosis. Additionally, they found that TAC inhibits key metabolic enzymes, such as pyruvate dehydrogenase and citrate synthase, further impairing cellular energy metabolism. These findings highlight the direct effects of TAC on kidney cell metabolism and its role in nephrotoxicity development.
Furthermore, another study found TAC-induced metabolic impairment involved alterations in amino acid metabolism, with decreased levels of essential amino acids such as valine and leucine (7). These changes impair protein synthesis and cellular repair mechanisms, further exacerbating kidney damage.
In clinical settings, TAC-induced nephrotoxicity is often observed in kidney transplant recipients (50). Studies have shown that TAC can cause metabolic disturbances, including hyperglycemia and dyslipidemia, which are risk factors for CKD (51). TAC impairs glucose metabolism by reducing insulin secretion and increasing insulin resistance, leading to hyperglycemia (52). Additionally, the same study found TAC linked to alterations in lipid metabolism, resulting in elevated levels of cholesterol and triglycerides. These metabolic changes exacerbate kidney injury by promoting oxidative stress and inflammation within the kidney.
-
-
- Key Event 6: Aberrant TGF-βeta
Exposure to TAC or CsA has been associated with significant alterations in TGF-β expression in the kidney, contributing to cytoxicity and fibrosis (53). An increased TGF-β expression has been observed with an aberrant activation of the TGF-β receptor stimulating the smad-mediated production of extracellular matrix (ECM) components, including collagen and fibronectin, features of fibrosis (49, 54). In transplant recipients, long-term treatment with TAC or CsA resulted in elevated intrarenal expression of TGF-β, collagen, fibronectin, matrix metalloproteinase-2 (MMP-2), tissue inhibitor of metalloproteinases-2 (TIMP-2), and osteopontin, with TAC showing more pronounced effects than CsA (53). The TGF-β-inducible gene-H3 is a product induced by TGF-β1 and plays a role in the fibrotic response. In vitro studies have demonstrated that TAC induces fibroblast-to-myofibroblast transition via a TGF-β-dependent mechanism, which is an indication of fibrosis (55). This process involves the inhibition of the calcineurin (Cn)/nuclear factor of activated T cells (NFAT) axis, induction of TGF-β1 ligand secretion, and receptor activation in kidney fibroblasts.
Furthermore, anti-TGF-β treatment in animal models has been shown to prevent nephrotoxicity induced by CNIs, highlighting the therapeutic potential of targeting the TGF-β pathway to mitigate kidney fibrosis (56).
-
-
- Key Event 7: Increase, kidney fibrosis
TAC-treated kidneys exhibit significant evidence of kidney fibrosis, including increased expression of alpha-smooth muscle actin (α-SMA), indicating fibroblast activation (55, 57). Nitric oxide modulation has been proposed to affect fibrosis by altering TGF-β1 expression, leading to increased matrix deposition and decreased matrix degradation through increased plasminogen activator inhibitor-1 (58). In addition to increased TGF-β expression, macrophage infiltration and cellular proliferation are critical cellular players contributing to tubulointerstitial fibrosis (59). Cellular proliferation occurs both in the tubular and interstitial regions, starting in the medulla and progressing to fibrotic areas. Macrophages, which produce pro-fibrotic cytokines such as TGF-β and platelet-derived growth factor, may infiltrate during the early phases of fibrosis (60). This infiltration is potentially related to increased expression of osteopontin (OPN), a chemoattractant for macrophages, following CsA exposure (61).
In vitro studies on PTECs have shown that both TAC and CsA induce significant OPN mRNA expression (62). Treatment of mice with TGF-β resulted in increased intra-renal OPN mRNA and protein expression. In TAC-treated animals, a parallel increase in OPN and TGF-β mRNA was observed. Anti-TGF-β antibody treatment in vitro inhibited both TGF-β and OPN mRNA expression in PTECs, and similar results were obtained in vivo with CsA-treated mice (63). In support, OPN-deficient mice exhibit less severe CsA nephrotoxicity, characterized by reduced interstitial collagen deposition and macrophage infiltration, compared to control mice (61). Macrophage influx has been correlated with apoptosis in kidney tissue of CsA-treated rats (64). Similarly, OPN expression has been associated with increased microvascular injury in CsA nephrotoxicity, suggesting it could be an early marker of CNI toxicity (65).
-
-
- Key Event 8: Apoptosis
TAC and CsA have been directly related to cellular damage that activate apoptotic pathways (5, 6), which is primarily driven by oxidative stress and direct toxic effect on tubular cells (7). Additionally, TAC can activate the Fas system, a critical pathway in apoptosis, leading to increased cell death in kidney tissues (66). Treatment with TAC and CsA activates the endoplasmic reticulum (ER) stress pathway, leading to the upregulation of CHOP (C/EBP homologous protein), a key mediator of ER stress-induced apoptosis (67). These cellular events culminate in the activation of caspase-12 and caspase-3 (68), executing the apoptotic process. Furthermore, in a study involving mice, TAC administration led to tubular atrophy and interstitial fibrosis, with a marked increase in apoptotic cells in the kidney cortex (66). In the clinic, biopsies from kidney transplant recipients on TAC therapy revealed increased apoptotic markers, such as caspase-3 activation and DNA fragmentation (64). These findings suggest that TAC-induced apoptosis contributes to the deterioration of kidney function in humans.
-
-
- Adverse Outcome: Kidney failure
Kidney biopsies taken from patients exposed to TAC and CsA revealed several clinical manifestations of nephrotoxicity. These include mild arteriolopathy, striped interstitial fibrosis, glomerular congestion, tubular microcalcification and arterial hyalinosis (69). Other than histological abnormalities, decline in kidney function is often observed in patients (70). Kidney function can be estimated by measuring serum creatinine levels. Creatinine is a waste product in the body that is freely filtered at a constant rate and minimally reabsorbed by the kidney. Using serum creatinine, the estimated glomerular filtration rate (eGFR) can be calculated with a formula that adjusts for age and sex. Kidney failure, e.g. end-stage kidney disease, is defined as an eGFR below 15 mL/min/1.73 m². Next to declined eGFR, other indicators for declined kidney function are decreases in urea clearance, leading to increased blood urea nitrogen (70). Urea is the end product of protein metabolism formed in the liver and is excreted, reabsorbed and transported by the kidneys. Studies have reported that 9.5% to 16.5% of patients develop kidney failure as a result of continuous CNI usage (71, 72).

Development strategy:
This adverse outcome pathway (AOP) is developed as part of the ‘Virtual Human for Safety Assessment (VHP4Safety)’ consortium. The mission of the consortium is to improve the prediction of the potential harmful effects of chemicals and pharmaceuticals based on a holistic, interdisciplinary definition of human health by developing the Virtual Human Platform and accelerating the transition from animal-based testing to innovative safety assessment. The Virtual Human Platform integrates data on human physiology, chemical characteristics and perturbations of biological pathways, for the first time in an inclusive and integrated manner. This project is funded by the Dutch Research Council (NWO) programme entitled the ’Dutch Research Agenda: Research on Routes by Consortia (NWA-ORC).
Within the VHP consortium, in vitro case studies are used to feed the Virtual Human Platform with newly generated data. This AOP focuses on nephrotoxicity caused by tacrolimus (TAC), cyclosporin A (CsA) and other calcineurin inhibitors leading to kidney failure.

Overall assessment:
In this section, we assessed the AOP using the Brasdford-Hill criteria (73), including the AOP’s biological plausibility and assessment of the empirical evidence: dose-response and temporal concordance. We also assessed the overall KEs within the AOP, including their domain of applicability and essenciality.
Biological Plausibility
Currently, there is no evidence supporting the intracellular transport of calcineurin inhibitors, specifically TAC and CsA. TAC has been documented to be secreted from proximal tubule cells in the kidney via the P-glycoprotein efflux pump, encoded by the ABCB1/MDR1 gene (74). However, it remains unclear whether this transport is exclusively mediated by P-glycoprotein or involves other transporters. This gap in knowledge regarding the cellular transport mechanisms of these agents presents a significant challenge in elucidating the initial triggering event and subsequent KEs and relationships (KERs). Although the MIE could not be identified, it has been suggested that NF-κB and NOX2 activation are among the earliest key events in nephrotoxicity induced by CNI (14, 16, 17). Exposure to these nephrotoxic agents results in increased expression of both NF-κB and NOX2. The activation of NF-κB and NOX2 promotes the generation of ROS by transferring an electron from NADPH to molecular oxygen within the mitochondrial respiratory chain.
In this AOP, although the sequence of KEs is depicted linearly, we propose that the KEs of ROS production, oxidative stress, and mitochondrial dysfunction are fundamentally interconnected and dynamic processes that occur simultaneously. This simultaneity complicates the assessment of whether one event precedes another or if they occur concurrently. Given that critical metabolic processes occur in the mitochondria, mitochondrial dysfunction results in metabolic impairment (7). Studies have identified the metabolic pathways of arginine, amino acids, and pyrimidine as the most affected by TAC exposure in both in vitro and in vivo models (7). Metabolic impairment due to CNI exposure has been associated with aberrant TGF-β signaling and subsequent fibrosis in kidney cells and animal models (49). Evidence suggests that fibrosis may arise from either increased TGF-β levels or malfunctions in the TGF-β receptor signaling pathway, or a combination of both (49). Increased fibrosis has been observed alongside the presence of pro-apoptotic and apoptotic cells in in vitro, animal, and human studies (64, 75). However, apoptosis can be triggered by various stressors, including oxidative stress, mitochondrial dysfunction, and increased fibrosis, complicating its placement within the AOP framework. Ultimately, increased apoptosis leads to the loss of functional kidney tissue and eventual kidney failure.
Empirical evidence: Dose-response and temporal concordance
CNI induced kidney damage in patients is associated with the dosage of CNI. A mean reduction in TAC dosage of 41% (range 11–89) led to a 86% (range 45–100) reduction in serum creatinine within 1–14 days (76). To decrease CNI usage, combining CNI with or switching to other immunosuppressive drugs seems to be able to partly restore kidney function. Switching from CNI to sirolimus for example led to an increase of 27% of eGFR (from 34 to 42 ml/min/1.73m2) in adult liver transplant recipients (77). Adding immunosuppressant mycophenolate mofetil to reduce CNI doses led to decreased serum creatinine levels from 2.63+/-0.39 to 1.74+/-0.34 mg/dl after one month and was maintained within a follow-up period of 4.8 years in adult liver transplant recipients (78). In the pediatric heart transplant population, improvement of kidney function after decreasing CNI by 50% and adding mycophenolate was also observed. At 1 year post-intervention, GFR was increased by 67% from 46.5 to 77.6mL/min/1.73 m2a nd remained stable during the mean follow-up of 26.3 months (79).
In animal models, male Sprague-Dawley rats dosed daily with CsA (2.5 or 25 mg/kg/day), TAC (0.6 or 6 mg/kg/day) for 1-28 days, a significant increase in blood urea nitrogen was observed in rats treated with CsA (high dose) or TAC (high dose) for 14 and 28 days (80). In another study, significant impairment of eGFR was seen in Sprague-Dawley rats treated with doses of CsA as low as 5 mg/kg/day (81). CsA 7.5 mg/kg/day caused a significant reduction in effective kidney plasma flow, and at 10 mg/kg/day filtration fraction declined significantly, again, implying that CNI-induced kidney failure is dose-dependent (81). In vitro models also showed that several KE’s in this AOP are dose-dependent. First of all, Jin et al. showed a dose-response in cell viability when HK-2 cells were exposed to TAC (82). Additionally, increased ROS production and acecelerated apoptosis were found in those cells in a dose-dependent manner. In human mesangial cells, CsA exposure led to a dose-dependent loss of viability, and only after 48 hours a decrease in cell proliferation was observed, suggesting that CsA nephrotoxicity is also time-dependent (83). In PTEC, the oxygen consumption rate and activity of the electron transport chain complexes I, II, IV were dose-dependently decreased after 48 hour exposure to CsA whereas glycolysis, measured by the extracellular acidification rate is dose-dependently increased, which both could be an indicator of mitochondrial dysfunction (84). In conclusion, aforementioned in vitro, in vivo and in clinical results imply that CNI treatment is associated with several KE’s and kidney failure in a dose- and time-dependent manner.

Domain of applicability:
Mechanistic evidence for KEs and KERs in this AOP primarily comes from rodent studies and immortalized kidney cell lines, and limited clinical evidence. Due to this, it remains unclear whether this AOP can be fully applied to other species and life stages. This AOP outlines the general mechanisms leading to kidney failure across various species, including humans and rodents.
Theoretically, this AOP could be applicable to all life stages and any organism capable of experiencing CNI-related kidney failure. There is an edivent limitation in empirical support, with very limited studies detailing the KEs and KERs. Additionally, there is limited information on the dose- and time-dependent response relationships for most of the stressors within this AOP, particularly in studies that measure the relationship between the KEs in the context of CNI exposure and the kidney. Therefore, additional quantitative data is needed before this AOP can be considered for regulatory significance.

Essentiality of the key events:
MIE/KE | Short name | Support | Essentiality
MIE | N/A | Unidentified event | N/A
1 | NF-κB and NOX2 activation | NF-κB inhibition by affeic acid phenethyl ester suppressed NOX2 protein expression in both WT and CnAα−/− kidney fibroblasts, and significantly reduced ROS levels in CnAα−/− cells, indicating that NF-κB mediates CnAα-induced NOX2 regulation (14). Inhibition of NOX2 by coadministration of apocynin or diphenyleneiodonium in Fisher344 rats treated with CsA was associated with reduced striped fibrosis and cytoplasmic vacuolization that characterize chronic CNI toxicity (16). Additionally, treatment of wild-type and Nox2 null (B6.129S-CybbTm1Din/J) mice with high dose CsA revealed that in the KO mice significantly lower levels of α-SMA and 4-hydroxynonenal protein were found in the kidney, indicating that NOX2 is a mediator in chronic CNI toxicity. | High
2 | ROS increase | CTLA4-Ig, a fusion protein, can effectively reduce TAC-induced increase in ROS levels and oxidative stress in HK-cells. Additionally, in rats, CTLA4-Ig treatment significantly reversed kidney function indices induced by TAC, including blood urea nitrogen, creatinine, malondialdehyde, glutathione, 8-OHdG, 4-HHE, catalase, glutathione S-transferase and glutathione reductase(82). | High
3 | Oxidative stress increase | Treatment with coenzyme Q10 has been shown to reduce mitochondrial ROS production and alleviate TAC-induced dysfunction in the kidney by preventing apoptosis in HK-2 cells(31). Additionally, treatment with cytotoxic T-lymphocyte-associated antigen 4-immunoglobulin (CTLA4-Ig) has been reported to alleviate TAC induced oxidative stress and apoptotic cell death in HK-2 cells via the activation of the protein kinase B (AKT)/forkhead transcription factor (FOXO) 3 pathway (82). | High
4 | Mitochondrial dysfunction | HK-2 cells treated with TAC and coenzyme Q10, an antioxidant, had higher rates of basal mitochondrial respiration than those treated with TAC only, indicating an increased activity of mitochondria. Additionally, the cells treated with coenzyme Q10 also showed higher ATP-associated and total respiration (31). | Low/Medium
5 | Metabolic impairment | A study showed that CTLA4-Ig treatment in mice and HK-2 cells exposed to TAC significantly reversed the altered levels of several key metabolites, including blood urea nitrogen, creatinine, malondialdehyde, glutathione, 8-OHdG, 4-HHE, catalase, glutathione S-transferase, and glutathione reductase (82). | Low/Medium
6 | Aberrant TGF-β | In vitro studies using conditionally immortalized PTECs and in vivo studies have demonstrated that inhibition of TGF-β prevented TGF-β activation and consequent fibrosis signalling in the context of Cas exposure (56, 85). | Low/Medium
7 | Increased kidney fibrosis | In vivo treatment with TGF-β in mice results in increased intra-renal osteopontin (OPN) mRNA and protein expression (85). In TAC-treated animals, a parallel increase in OPN and TGF-β mRNA was observed. Fibrosis inhibition by TGF-β blockage downregulated both TGF-β and OPN mRNA expression in PTECs, with similar results obtained in vivo with CsA-treated mice (86), leading to macrophage infiltration and consequent inflammation and fibrosis. | Low/Medium
8 | Apoptosis | Treatment with coenzyme Q10 was shown to alleviate TAC-induced dysfunction in the kidney by preventing apoptosis in HK-2 proximal tubule cells (31). Additionally, cilastatin treatment acts as an anti-apoptotic agent in TAC-induced nephrotoxicity in proximal tubular cells and in rat models (87). | High
AO | Kidney failure | CNI treatment, including mostly TAC and CsA, has been associated with both acute and CKD due to its narrow therapeutic window (2, 3). Nephrotoxicity due to treatment with CNIs occurs often in solid-organ transplantation, including liver (52%), heart (20–75%) and kidney (76–94%) transplant recipients (4). | High

Weight of evidence:
The clinical evidence, linking nephrotoxicity caused by CNI to kidney failure, is strong and reliable. However, the mechanistic links between exposure to the agents and kidney failure remain poorly described and, therefore, not well understood. We were unable to find any evidence of a specific MIE, which thus remains unknown. The toxicity trigger of CNIs can be influenced by the kinetics of the individual stressors, which are determined by the transporters that these agents use to enter cells. Except for P-glycoprotein, neither influx nor efflux transporters have been identified, which hampers the identification of the MIE and the potential subsequent cascade of events. Currently, there are no reported alternative mechanisms that deviate from the proposed AOP, but additional contributors to the current AOP should not be excluded. This AOP is a qualitative description of the pathway and does currently not include quantitative information on dose-response relationships. However, it is known that CNI treatment needs frequent drug monitoring due to its narrow therapeutic window. There is substantial inter-individual variability in drug exposure, which may result from differences in metabolic enzymes (CYP3A4/5) and transporter polymorphisms (ABCB1), as well as the impact of high-fat meals that can reduce CNI absorption (88). These factors need to be considered when quantifying the AOP. There are limited studies available for each of the KEs and KERs to provide empirical support for this AOP, and there is a lack of substantial information on the dose-response relationships for the stressor agents. Additionally, no single study measures all reported KEs simultaneously following exposure to various doses, which hinders the ability to perform a highly accurate dose-response and concordance analysis. Extensive further research is needed to provide a better quantitative understanding of dose-response relationships between upstream and downstream KEs, as well as the elucidation of the MIE.

Known modulating factors:
Modulating Factor (MF) | Influence or Outcome | KER(s) involved
| |

Quantitative considerations:
The quantitave understanding of the KERs does not apply to this qualitative AOP. The Weight of Evidence (WoE) analysis revealed that many KERs lack considerable experimental proof, particularly in demonstrating the direct relationship with the proposed upstream and downstream KEs within individual studies. Therefore, this AOP should be considered as a qualitative contribution and as a backbone to build on in the future until quantitative data becomes available.
While some quantitative connections between upstream KEs have been identified in a few studies, the variability in the models used and the dosages chosen makes it difficult to compare studies and draw conclusions. Ideally, future efforts to strengthen WoE should focus on either gathering data from a single system type that shows exposure to a stressor correlating with changes observed in all described KEs or harmonizing the existing evidence in order to identify gaps to be filled and to further investigate.

Potential applications:
The AOP described here aims to provide a basic mechanistic framework for developing in vitro assays that could accurately predict quantitatively nephrotoxicity safety assessments. These assays could be part of an integrated testing strategy to minimize the need for repeated dose toxicity studies. Generating quantitative data by measuring all KEs in a single model after exposure to various concentrations of CNI could also accelerate the development of computational predictive methods. With potential overlap between KEs in this AOP with other nephrotoxic agents, the current AOP could offer additional connections for extensive networks to model nephrotoxicity and kidney failure.

References:
- Reference list
1. Safarini OA, Keshavamurthy C, Patel P. Calcineurin Inhibitors. BTI - StatPearls.
2. Farouk SS, Rein JL. The Many Faces of Calcineurin Inhibitor Toxicity-What the FK? Adv Chronic Kidney Dis. 2020;27(1548-5609 (Electronic)):56-66.
3. Xia T, Zhu S, Wen Y, Gao S, Li M, Tao X, et al. Risk factors for calcineurin inhibitor nephrotoxicity after renal transplantation: a systematic review and meta-analysis. Drug Des Devel Ther. 2018;12(1177-8881 (Electronic)):417-28.
4. Joy MS, Hogan SL, Thompson BD, Finn WF, Nickeleit V. Cytochrome P450 3A5 expression in the kidneys of patients with calcineurin inhibitor nephrotoxicity. Nephrology Dialysis Transplantation. 2007;22(7):1963-8.
5. Lim SW, Jin L, Piao SG, Chung BH, Yang CW. Inhibition of dipeptidyl peptidase IV protects tacrolimus-induced kidney injury. Lab Invest. 2015;95(10):1174-85.
6. Xiao Z, Li C, Shan J, Luo L, Feng L, Lu J, et al. Mechanisms of renal cell apoptosis induced by cyclosporine A: a systematic review of in vitro studies. Am J Nephrol. 2011;33(6):558-66.
7. Aouad H, Faucher Q, Sauvage FL, Pinault E, Barrot CC, Arnion H, et al. A multi-omics investigation of tacrolimus off-target effects on a proximal tubule cell-line. Pharmacol Res. 2023;192:106794.
8. Rodrigues-Diez R, González-Guerrero C, Ocaña-Salceda C, Rodrigues-Diez RR, Egido J, Ortiz A, et al. Calcineurin inhibitors cyclosporine A and tacrolimus induce vascular inflammation and endothelial activation through TLR4 signaling. Sci Rep. 2016;6:27915.
9. Pahl HL. Activators and target genes of Rel/NF-κB transcription factors. Oncogene. 1999;18(49):6853-66.
10. Zhang Y-k, Sun X, Muraoka K-i, Ikeda A, Miyamoto S, Shimizu H, et al. Immunosuppressant FK506 Activates NF-κB through the Proteasome-mediated Degradation of IκBα: REQUIREMENT FOR IκBα N-TERMINAL PHOSPHORYLATION BUT NOT UBIQUITINATION SITES*. Journal of Biological Chemistry. 1999;274(49):34657-62.
11. González-Guerrero C, Ocaña-Salceda C, Berzal S, Carrasco S, Fernández-Fernández B, Cannata-Ortiz P, et al. Calcineurin inhibitors recruit protein kinases JAK2 and JNK, TLR signaling and the UPR to activate NF-κB-mediated inflammatory responses in kidney tubular cells. Toxicology and Applied Pharmacology. 2013;272(3):825-41.
12. Tamada S, Nakatani T, Asai T, Tashiro K, Komiya T, Sumi T, et al. Inhibition of nuclear factor-κB activation by pyrrolidine dithiocarbamate prevents chronic FK506 nephropathy. Kidney International. 2003;63(1):306-14.
13. Abd-Eldayem AM, Makram SM, Messiha BAS, Abd-Elhafeez HH, Abdel-Reheim MA. Cyclosporine-induced kidney damage was halted by sitagliptin and hesperidin via increasing Nrf2 and suppressing TNF-α, NF-κB, and Bax. Scientific Reports. 2024;14(1):7434.
14. Cheriyan AM, Ume AC, Francis CE, King KN, Linck VA, Bai Y, et al. Calcineurin A-α suppression drives nuclear factor-κB-mediated NADPH oxidase-2 upregulation. Am J Physiol Renal Physiol. 2021;320(5):F789-f98.
15. Bedard K, Krause KH. The NOX family of ROS-generating NADPH oxidases: physiology and pathophysiology. Physiol Rev. 2007;87(1):245-313.
16. Djamali A, Reese S, Hafez O, Vidyasagar A, Jacobson L, Swain W, et al. Nox2 is a mediator of chronic CsA nephrotoxicity. Am J Transplant. 2012;12(8):1997-2007.
17. Djamali A, Wilson NA, Sadowski EA, Zha W, Niles D, Hafez O, et al. Nox2 and Cyclosporine-Induced Renal Hypoxia. Transplantation. 2016;100(6):1198-210.
18. Kidokoro K, Satoh M, Nagasu H, Sakuta T, Kuwabara A, Yorimitsu D, et al. Tacrolimus induces glomerular injury via endothelial dysfunction caused by reactive oxygen species and inflammatory change. Kidney Blood Press Res. 2012;35(6):549-57.
19. Kausar S, Wang F, Cui H. The Role of Mitochondria in Reactive Oxygen Species Generation and Its Implications for Neurodegenerative Diseases. Cells. 2018;7(12).
20. Tirichen H, Yaigoub H, Xu W, Wu C, Li R, Li Y. Mitochondrial Reactive Oxygen Species and Their Contribution in Chronic Kidney Disease Progression Through Oxidative Stress. Front Physiol. 2021;12:627837.
21. Gao P, Du X, Liu L, Xu H, Liu M, Guan X, et al. Astragaloside IV Alleviates Tacrolimus-Induced Chronic Nephrotoxicity via p62-Keap1-Nrf2 Pathway. (1663-9812 (Print)).
22. Kim JW, Nam SA, Seo E, Lee JY, Kim D, Ju JH, et al. Human kidney organoids model the tacrolimus nephrotoxicity and elucidate the role of autophagy. (2005-6648 (Electronic)).
23. de Arriba G, de Hornedo JP, Rubio SR, Fernandez MC, Martinez SB, Camarero MM, et al. Vitamin E protects against the mitochondrial damage caused by cyclosporin A in LLC-PK1 cells. Toxicol Appl Pharmacol. 2009;239(3):241-50.
24. Santel A, Fuller MT. Control of mitochondrial morphology by a human mitofusin. J Cell Sci. 2001;114(Pt 5):867-74.
25. Cipolat S, Martins de Brito O, Dal Zilio B, Scorrano L. OPA1 requires mitofusin 1 to promote mitochondrial fusion. Proc Natl Acad Sci U S A. 2004;101(45):15927-32.
26. Youle RJ, Karbowski M. Mitochondrial fission in apoptosis. Nature Reviews Molecular Cell Biology. 2005;6(8):657-63.
27. James DI, Martinou JC. Mitochondrial dynamics and apoptosis: a painful separation. Dev Cell. 2008;15(3):341-3.
28. Rahal A, Kumar A, Singh V, Yadav B, Tiwari R, Chakraborty S, et al. Oxidative stress, prooxidants, and antioxidants: the interplay. Biomed Res Int. 2014;2014:761264.
29. Wijnen RM, Ericzon BG, Tiebosch AT, Buurman WA, Groth CG, Kootstra G. Toxicology of FK506 in the cynomolgus monkey: a clinical, biochemical, and histopathological study. Transpl Int. 1992;5 Suppl 1:S454-8.
30. Lim SW, Shin YJ, Luo K, Quan Y, Cui S, Ko EJ, et al. Ginseng increases Klotho expression by FoxO3-mediated manganese superoxide dismutase in a mouse model of tacrolimus-induced renal injury. Aging (Albany NY). 2019;11(15):5548-69.
31. Yu JH, Lim SW, Luo K, Cui S, Quan Y, Shin YJ, et al. Coenzyme Q10 alleviates tacrolimus-induced mitochondrial dysfunction in kidney. FASEB J. 2019;33(11):12288-98.
32. Gyurászová M, Gurecká R, Bábíčková J, Tóthová Ľ. Oxidative Stress in the Pathophysiology of Kidney Disease: Implications for Noninvasive Monitoring and Identification of Biomarkers. Oxid Med Cell Longev. 2020;2020:5478708.
33. Yu JH, Lim SW, Luo K, Cui S, Quan Y, Shin YJ, et al. Coenzyme Q. FASEB J. 2019;33(11):12288-98.
34. Oyouni AAA, Saggu S, Tousson E, Rehman H. Immunosuppressant drug tacrolimus induced mitochondrial nephrotoxicity, modified PCNA and Bcl-2 expression attenuated by. Toxicol Rep. 2018;5:687-94.
35. Durak I, Karabacak HI, Büyükkoçak S, Cimen MY, Kaçmaz M, Omeroglu E, et al. Impaired antioxidant defense system in the kidney tissues from rabbits treated with cyclosporine. Protective effects of vitamins E and C. Nephron. 1998;78(2):207-11.
36. M K K, John CM, Jonnagaladda B, Kesavan A, Arockiasamy S. Attenuation of tacrolimus induced oxidative stress, mitochondrial damage, and cell cycle arrest by. Iran J Basic Med Sci. 2021;24(8):1087-97.
37. Ammar M, Yaich S, Hakim A, Ghozzi H, Sahnoun Z, Ben Hmida M, et al. Tacrolimus trough level and oxidative stress in Tunisian kidney transplanted patients. Ren Fail. 2024;46(1):2313863.
38. Joncquel M, Labasque J, Demaret J, Bout MA, Hamroun A, Hennart B, et al. Targeted Metabolomics Analysis Suggests That Tacrolimus Alters Protection against Oxidative Stress. Antioxidants (Basel). 2023;12(7).
39. Forbes JM. Mitochondria-Power Players in Kidney Function? Trends Endocrinol Metab. 2016;27(7):441-2.
40. Kim JW, Nam SA, Seo E, Lee JY, Kim D, Ju JH, et al. Human kidney organoids model the tacrolimus nephrotoxicity and elucidate the role of autophagy. Korean J Intern Med. 2021;36(6):1420-36.
41. Nash A, Samoylova M, Leuthner T, Zhu M, Lin L, Meyer JN, et al. Effects of Immunosuppressive Medications on Mitochondrial Function. J Surg Res. 2020;249:50-7.
42. Nishida S, Ishima T, Kimura N, Iwami D, Nagai R, Imai Y, et al. Metabolomic Profiling of Mice with Tacrolimus-Induced Nephrotoxicity: Carnitine Deficiency in Renal Tissue. Biomedicines. 2024;12(3).
43. van Schaik M, Bredewold OW, Priester M, Michels WM, Rabelink TJ, Rotmans JI, et al. Long-term renal and cardiovascular risks of tacrolimus in patients with lupus nephritis. Nephrol Dial Transplant. 2024;39(12):2048-57.
44. Bhatia D, Capili A, Choi ME. Mitochondrial dysfunction in kidney injury, inflammation, and disease: Potential therapeutic approaches. Kidney Res Clin Pract. 2020;39(3):244-58.
45. Xie D, Guo J, Dang R, Li Y, Si Q, Han W, et al. The effect of tacrolimus-induced toxicity on metabolic profiling in target tissues of mice. BMC Pharmacol Toxicol. 2022;23(1):87.
46. Arnold PK, Finley LWS. Regulation and function of the mammalian tricarboxylic acid cycle. J Biol Chem. 2023;299(2):102838.
47. Choi I, Son H, Baek JH. Tricarboxylic Acid (TCA) Cycle Intermediates: Regulators of Immune Responses. Life (Basel). 2021;11(1).
48. Sousa JS, D'Imprima E, Vonck J. Mitochondrial Respiratory Chain Complexes. Subcell Biochem. 2018;87:167-227.
49. Kern G, Mair SM, Noppert SJ, Jennings P, Schramek H, Rudnicki M, et al. Tacrolimus increases Nox4 expression in human renal fibroblasts and induces fibrosis-related genes by aberrant TGF-βeta receptor signalling. PLoS One. 2014;9(5):e96377.
50. Gijsen VM, Madadi P, Dube MP, Hesselink DA, Koren G, de Wildt SN. Tacrolimus-induced nephrotoxicity and genetic variability: a review. Ann Transplant. 2012;17(2):111-21.
51. Thölking G, Fortmann C, Koch R, Gerth HU, Pabst D, Pavenstädt H, et al. The tacrolimus metabolism rate influences renal function after kidney transplantation. PLoS One. 2014;9(10):e111128.
52. Li Z, Sun F, Zhang Y, Chen H, He N, Song P, et al. Tacrolimus Induces Insulin Resistance and Increases the Glucose Absorption in the Jejunum: A Potential Mechanism of the Diabetogenic Effects. PLoS One. 2015;10(11):e0143405.
53. Khanna A, Plummer M, Bromberek C, Bresnahan B, Hariharan S. Expression of TGF-βeta and fibrogenic genes in transplant recipients with tacrolimus and cyclosporine nephrotoxicity. Kidney Int. 2002;62(6):2257-63.
54. Bennett J, Cassidy H, Slattery C, Ryan MP, McMorrow T. Tacrolimus Modulates TGF-β Signaling to Induce Epithelial-Mesenchymal Transition in Human Renal Proximal Tubule Epithelial Cells. J Clin Med. 2016;5(5).
55. Ume AC, Wenegieme TY, Shelby JN, Paul-Onyia CDB, Waite AMJ, Kamau JK, et al. Tacrolimus induces fibroblast-to-myofibroblast transition via a TGF-β-dependent mechanism to contribute to renal fibrosis. Am J Physiol Renal Physiol. 2023;324(5):F433-F45.
56. Ling H, Li X, Jha S, Wang W, Karetskaya L, Pratt B, et al. Therapeutic role of TGF-βeta-neutralizing antibody in mouse cyclosporin A nephropathy: morphologic improvement associated with functional preservation. J Am Soc Nephrol. 2003;14(2):377-88.
57. Ninova D, Covarrubias M, Rea DJ, Park WD, Grande JP, Stegall MD. Acute nephrotoxicity of tacrolimus and sirolimus in renal isografts: differential intragraft expression of transforming growth factor-beta1 and alpha-smooth muscle actin. Transplantation. 2004;78(3):338-44.
58. Shihab FS, Yi H, Bennett WM, Andoh TF. Effect of nitric oxide modulation on TGF-βeta1 and matrix proteins in chronic cyclosporine nephrotoxicity. Kidney Int. 2000;58(3):1174-85.
59. Vieira JM, Noronha IL, Malheiros DM, Burdmann EA. Cyclosporine-induced interstitial fibrosis and arteriolar TGF-βeta expression with preserved renal blood flow. Transplantation. 1999;68(11):1746-53.
60. Wynn TA, Barron L. Macrophages: master regulators of inflammation and fibrosis. Semin Liver Dis. 2010;30(3):245-57.
61. Mazzali M, Hughes J, Dantas M, Liaw L, Steitz S, Alpers CE, et al. Effects of cyclosporine in osteopontin null mice. Kidney Int. 2002;62(1):78-85.
62. Khanna A. Tacrolimus and cyclosporinein vitro and in vivo induce osteopontin mRNA and protein expression in renal tissues. Nephron Exp Nephrol. 2005;101(4):e119-26.
63. Khanna AK, Cairns VR, Becker CG, Hosenpud JD. Transforming growth factor (TGF)-beta mimics and anti-TGF-βeta antibody abrogates the in vivo effects of cyclosporine: demonstration of a direct role of TGF-βeta in immunosuppression and nephrotoxicity of cyclosporine. Transplantation. 1999;67(6):882-9.
64. Thomas SE, Andoh TF, Pichler RH, Shankland SJ, Couser WG, Bennett WM, et al. Accelerated apoptosis characterizes cyclosporine-associated interstitial fibrosis. Kidney Int. 1998;53(4):897-908.
65. Lim BJ, Kim PK, Hong SW, Jeong HJ. Osteopontin expression and microvascular injury in cyclosporine nephrotoxicity. Pediatr Nephrol. 2004;19(3):288-94.
66. Choi SJ, You HS, Chung SY. Tacrolimus-induced apoptotic signal transduction pathway. Transplant Proc. 2008;40(8):2734-6.
67. Morse E, Schroth J, You Y-H, Pizzo DP, Okada S, RamachandraRao S, et al. TRB3 is stimulated in diabetic kidneys, regulated by the ER stress marker CHOP, and is a suppressor of podocyte MCP-1. American Journal of Physiology-Renal Physiology. 2010;299(5):F965-F72.
68. Kim R, Emi M, Tanabe K, Murakami S. Role of the unfolded protein response in cell death. Apoptosis. 2006;11(1):5-13.
69. Nankivell BJ, P'Ng CH, O'Connell PJ, Chapman JR. Calcineurin Inhibitor Nephrotoxicity Through the Lens of Longitudinal Histology: Comparison of Cyclosporine and Tacrolimus Eras. Transplantation. 2016;100(8):1723-31.
70. Laskow DA, Curtis Jj Fau - Luke RG, Luke Rg Fau - Julian BA, Julian Ba Fau - Jones P, Jones P Fau - Deierhoi MH, Deierhoi Mh Fau - Barber WH, et al. Cyclosporine-induced changes in glomerular filtration rate and urea excretion. (0002-9343 (Print)).
71. Ojo AO, Held PJ, Port FK, Wolfe RA, Leichtman AB, Young EW, et al. Chronic renal failure after transplantation of a nonrenal organ. N Engl J Med. 2003;349(10):931-40.
72. Gonwa TA, Mai ML, Melton LB, Hays SR, Goldstein RM, Levy MF, et al. END-STAGE RENAL DISEASE (ESRD) AFTER ORTHOTOPIC LIVER TRANSPLANTATION (OLTX) USING CALCINEURIN-BASED IMMUNOTHERAPY1: Risk of Development and Treatment. Transplantation. 2001;72(12).
73. Becker RA, Ankley GT, Edwards SW, Kennedy SW, Linkov I, Meek B, et al. Increasing Scientific Confidence in Adverse Outcome Pathways: Application of Tailored Bradford-Hill Considerations for Evaluating Weight of Evidence. Regul Toxicol Pharmacol. 2015;72(3):514-37.
74. Udomkarnjananun S, Francke MI, Dieterich M, van De Velde D, Litjens NHR, Boer K, et al. P-glycoprotein, FK-binding Protein-12, and the Intracellular Tacrolimus Concentration in T-lymphocytes and Monocytes of Kidney Transplant Recipients. Transplantation. 2023;107(2):382-91.
75. Shulman H, Striker G, Deeg HJ, Kennedy M, Storb R, Thomas ED. Nephrotoxicity of cyclosporin A after allogeneic marrow transplantation: glomerular thromboses and tubular injury. N Engl J Med. 1981;305(23):1392-5.
76. Katari SR, Magnone M Fau - Shapiro R, Shapiro R Fau - Jordan M, Jordan M Fau - Scantlebury V, Scantlebury V Fau - Vivas C, Vivas C Fau - Gritsch A, et al. Clinical features of acute reversible tacrolimus (FK 506) nephrotoxicity in kidney transplant recipients. Clin Transplant. 1997;11(0902-0063 (Print)):237-42.
77. Fairbanks KD, Eustace JA, Fine D, Thuluvath PJ. Renal function improves in liver transplant recipients when switched from a calcineurin inhibitor to sirolimus. Liver Transpl. 2003;9(10):1079-85.
78. Koch RO, Graziadei IW, Schulz F, Nachbaur K, Konigsrainer A, Margreiter R, et al. Long-term efficacy and safety of mycophenolate mofetil in liver transplant recipients with calcineurin inhibitor-induced renal dysfunction. Transpl Int. 2004;17(9):518-24.
79. Boyer O, Le Bidois J, Dechaux M, Gubler MC, Niaudet P. Improvement of renal function in pediatric heart transplant recipients treated with low-dose calcineurin inhibitor and mycophenolate mofetil. Transplantation. 2005;79(10):1405-10.
80. Cui Y, Huang Q Fau - Auman JT, Auman Jt Fau - Knight B, Knight B Fau - Jin X, Jin X Fau - Blanchard KT, Blanchard Kt Fau - Chou J, et al. Genomic-derived markers for early detection of calcineurin inhibitor immunosuppressant-mediated nephrotoxicity. Toxicol Sci. 2011;124(1096-0929 (Electronic)):23-34.
81. Ferguson CJ, von Ruhland C Fau - Parry-Jones DJ, Parry-Jones Dj Fau - Griffiths DF, Griffiths Df Fau - Salaman JR, Salaman Jr Fau - Williams JD, Williams JD. Low-dose cyclosporin nephrotoxicity in the rat. Nephrol Dial Transplant. 1993;8(0931-0509 (Print)):1259-63.
82. Jin L, Shen N, Wen X, Wang W, Lim SW, Yang CW. CTLA4-Ig protects tacrolimus-induced oxidative stress via inhibiting the AKT/FOXO3 signaling pathway in rats. Korean J Intern Med. 2023;38(2005-6648 (Electronic)):393-405.
83. O'Connell S, Tuite N Fau - Slattery C, Slattery C Fau - Ryan MP, Ryan Mp Fau - McMorrow T, McMorrow T. Cyclosporine A--induced oxidative stress in human renal mesangial cells: a role for ERK 1/2 MAPK signaling. Toxicol Sci. 2012;126(1096-0929 (Electronic)):101-13.
84. Zmijewska AA, Zmijewski JW, Becker Jr EJ, Benavides GA, Darley-Usmar V, Mannon RB. Bioenergetic maladaptation and release of HMGB1 in calcineurin inhibitor-mediated nephrotoxicity. American Journal of Transplantation. 2021;21(9):2964-77.
85. Hong SW, Isono M Fau - Chen S, Chen S Fau - Iglesias-De La Cruz MC, Iglesias-De La Cruz Mc Fau - Han DC, Han Dc Fau - Ziyadeh FN, Ziyadeh FN. Increased glomerular and tubular expression of transforming growth factor-beta1, its type II receptor, and activation of the Smad signaling pathway in the db/db mouse. Am J Pathol. 2001;158(0002-9440 (Print)):1653-63.
86. Khanna AK, Cairns Vr Fau - Becker CG, Becker Cg Fau - Hosenpud JD, Hosenpud JD. Transforming growth factor (TGF)-beta mimics and anti-TGF-βeta antibody abrogates the in vivo effects of cyclosporine: demonstration of a direct role of TGF-βeta in immunosuppression and nephrotoxicity of cyclosporine. Transplantation. 1999;67(0041-1337 (Print)):882-9.
87. Luo K, Lim SW, Jin J, Jin L, Gil HW, Im DS, et al. Cilastatin protects against tacrolimus-induced nephrotoxicity via anti-oxidative and anti-apoptotic properties. BMC Nephrol. 2019;20(1):221.
88. Thongprayoon C, Hansrivijit P, Kovvuru K, Kanduri SR, Bathini T, Pivovarova A, et al. Impacts of High Intra- and Inter-Individual Variability in Tacrolimus Pharmacokinetics and Fast Tacrolimus Metabolism on Outcomes of Solid Organ Transplant Recipients. J Clin Med. 2020;9(7).
89. Josephine A, Amudha G, Veena CK, Preetha SP, Rajeswari A, Varalakshmi P. Beneficial effects of sulfated polysaccharides from Sargassum wightii against mitochondrial alterations induced by Cyclosporine A in rat kidney. Mol Nutr Food Res. 2007;51(11):1413-22.
90. de Arriba G, Calvino M, Benito S, Parra T. Cyclosporine A-induced apoptosis in renal tubular cells is related to oxidative damage and mitochondrial fission. Toxicology Letters. 2013;218(1):30-8.
91. El-Zoghby ZM, Stegall MD, Lager DJ, Kremers WK, Amer H, Gloor JM, et al. Identifying Specific Causes of Kidney Allograft Loss. American Journal of Transplantation. 2009;9(3):527-35.
92. Schwarz A, Haller H, Schmitt R, Schiffer M, Koenecke C, Strassburg C, et al. Biopsy‐Diagnosed Renal Disease in Patients After Transplantation of Other Organs and Tissues. American Journal of Transplantation. 2010;10(9):2017-25.